# Luteolin 7-O-[beta-D-glucuronosyl-(1->2)-beta-D-glucuronide]
KEGG compound C12632
Also called: Luteolin 7-O-beta-D-diglucuronide

[Properties]
* Formula: C27H26O18
* Exact mass: 638.1119
* Mol weight: 638.48

[Reactions]
* Luteolin 7-O-glucuronide + UDP-glucuronate <=> Luteolin 7-O-[beta-D-glucuronosyl-(1->2)-beta-D-glucuronide] + UDP (R06827, EC 2.4.1.190)
* Luteolin 7-O-[beta-D-glucuronosyl-(1->2)-beta-D-glucuronide] + UDP-glucuronate <=> Luteolin 7-O-[beta-D-glucuronosyl-(1->2)-beta-D-glucuronide]-4'-O-beta-D-glucuronide + UDP (R06828, EC 2.4.1.191)
* Luteolin 7-O-[beta-D-glucuronosyl-(1->2)-beta-D-glucuronide]-4'-O-beta-D-glucuronide + H2O <=> Luteolin 7-O-[beta-D-glucuronosyl-(1->2)-beta-D-glucuronide] + D-Glucuronate (R08127, EC 3.2.1.31)

[Pathways]
* Flavone and flavonol biosynthesis (map00944)

[Classification]
* Lipids > PK  Polyketides > PK12 Flavonoids > PK1211 Flavones and Flavonols
* Phytochemical compounds > Flavonoids > Flavonoids > Flavones
* Glycosides > O-glycosides > Flavonoid glycosides > Flavones and flavonols

[Cross-references]
* PubChem: 583022
* LIPIDMAPS: LMPK12110663
* KNApSAcK: C00004288
* NIKKAJI: J702.439H
